Cefonicid monosodium (USAN)
KEGG drug D03426

[Properties]
* Formula: C18H17N6O8S3. Na
* Exact mass: 564.0168
* Mol weight: 564.55

[Efficacy]
* Antibacterial, Cell wall biosynthesis inhibitor

[Targets]
* penicillin binding protein

[Pathways of the targets]
* Peptidoglycan biosynthesis (ko00550)

[Interactions]
* Drug interaction

[Class]
* Antibacterial
* DG01710  beta-Lactam antibiotic
* DG01714  Cephalosporin skeleton group
* DG01488  Cephem
* DG01775  Second-generation cephalosporin

[Classification]
* Anatomical Therapeutic Chemical (ATC) classification > J ANTIINFECTIVES FOR SYSTEMIC USE > J01 ANTIBACTERIALS FOR SYSTEMIC USE > J01D OTHER BETA-LACTAM ANTIBACTERIALS > J01DC Second-generation cephalosporins > J01DC06 Cefonicid
* Drug groups > Antibacterial > DG01710  beta-Lactam antibiotic > DG01714  Cephalosporin skeleton group > DG01488  Cephem > DG00562  Cefonicid
* Drug groups > Antibacterial > DG01775  Second-generation cephalosporin > DG00562  Cefonicid
* Antimicrobials > Antibacterials > Cell wall biosynthesis inhibitor, beta-lactam > Second-generation cephalosporin

[Comment]
* ATC code: J01DC06
* Chemical structure group: DG00562

[Cross-references]
* CAS: 71420-79-6
* PubChem: 17397566
* LigandBox: D03426
